Oryzalin
KEGG compound C18877

Properties
Formula: C12H18N4O6S
Exact mass: 346.0947
Mol weight: 346.36

Classification
Pesticides > Pesticides > Herbicides > Dinitroaniline herbicides

Cross-references
CAS: 19044-88-3
PubChem: 124489549
ChEBI: 73163
